Possible Homo sapiens genes, matched automatically to the figure's text: IRF6

Caption: Biosynthetic pathway of UDP-N-acetylglucosamine in E. coli.
Paper: Selection of an Antibiotic-Hypersusceptible Mutant of Pseudomonas aeruginosa: Identification of the GlmR Transcriptional Regulator. Julio Ramos-Aires, et al. Antimicrob Agents Chemother. 2004 Mar;48(3):843-851. PMC353099, F3
Pathway figure: Biosynthetic pathway of UDP-N-acetylglucosamine in E
